Organism: Pelobacter propionicus (strain DSM 2379 / NBRC 103807 / OttBd1)

Member: Cyclic pyranopterin monophosphate synthase, gene moaC (Ppro_0537), UniProt A1ALE8, EC 4.6.1.17
  (8S)-3',8-cyclo-7,8-dihydroguanosine 5'-triphosphate = cyclic pyranopterin phosphate + diphosphate [RHEA:49580]
  Function: Catalyzes the conversion of (8S)-3',8-cyclo-7,8-dihydroguanosine 5'-triphosphate to cyclic pyranopterin monophosphate (cPMP).
  Evidence for the pathway: by sequence model

Pathway: molybdopterin biosynthesis (cofactor biosynthesis) in Pelobacter propionicus (strain DSM 2379 / NBRC 103807 / OttBd1).
